Text mining of the figure suggests these Homo sapiens genes: PDGFB, CTSD, CALR, S100A6, EIF4E, PRDX5, PDGFRB

Caption: PRDX5, CALR, CTSD, and S100A6 were identified in the proteomics analysis and validated with western bot. It was confirmed PRDX5 and CTSD were regulated by the PDGF-B signaling pathway.
Paper: Quantitative proteomic analysis of gastric cancer tissue reveals novel proteins in platelet-derived growth factor B signaling pathway. Fang Liu, et al. Oncotarget. 2017 Mar 28;8(13):22059-22075. PMC5400646, Figure 8
Pathway figure: Quantitative proteomic analysis of gastric cancer tissue reveals novel proteins in platelet-derived growth factor B signaling pathway
